# 1-acylglycero-3-phosphoethanolamine

SwissLipids class SLM:000001152.
Abbreviation: LPE
Synonyms: Lysophosphatidylethanolamine
Parent class: Monoacylglycero-3-phosphoethanolamine
Formula: C6H13NO7PR
SMILES: [NH3+]CCOP([O-])(=O)OCC(O)COC([*])=O
ChEBI: CHEBI:78170
Subclasses: 1-acyl-sn-glycero-3-phosphoethanolamine
Lipid structures in the class: 64